One subsystem of Zymomonas mobilis ZM4 (BioModels BIOMD0000001088), a genome-scale metabolic model of Zymomonas mobilis: 1 reaction and 2 genes.
The model assigns no subsystems; reactions are grouped by the KEGG pathway of their KEGG reaction, so a group may be only a fragment of its pathway.

1. aspartate aminotransferase  or aromatic-amino-acid transaminase, EC 2.6.1.1, 2.6.1.57
   2-Oxoglutarate; Oxoglutaric acid; 2-Ketoglutaric acid; alpha-Ketoglutaric acid + L-Tyrosine; (S)-3-(p-Hydroxyphenyl)alanine; (S)-2-Amino-3-(p-hydroxyphenyl)propionic acid; Tyrosine <=> L-Glutamate; L-Glutamic acid; L-Glutaminic acid; Glutamate + 3-(4-Hydroxyphenyl)pyruvate; 4-Hydroxyphenylpyruvate; p-Hydroxyphenylpyruvic acid  (cytoplasm)
   Genes: Q5NQN8 or Q5NNZ9
   KEGG R00734; MetaNetX MNXR105000

Subsystem: Isoquinoline alkaloid biosynthesis